Glycerol-1-phosphate (cpd27182) in ModelSEED biochemistry

formula C3H7O6P, charge -2, mass 172.0; SMILES O=P([O-])([O-])OCC(O)CO; InChIKey AWUCVROLDVIAJX-UHFFFAOYSA-L

Synonyms: 2,3-dihydroxypropyl phosphate; D,L-alpha-glycerol-phosphate; DL-glycerol 1-phosphate; glycerol 1-phosphate; glycerol 1-phosphate dianion

MetaCyc Glycerol-1-phosphate; ChEBI 231935

Formed in:
- PPi + Glycerol <=> Phosphate + H+ + Glycerol-1-phosphate (rxn48853)
- H2O + Glycerol 1,2-cyclic phosphate => H+ + Glycerol-1-phosphate (rxn49070)
- Glycerol-1-phosphate [inside] <=> Glycerol-1-phosphate [outside] (rxn58592)
Consumed in:
- H2O + Glycerol-1-phosphate => Phosphate + Glycerol (rxn19850, EC 3.1.3.21)